EC 2.7.2.17: [amino group carrier protein]-L-2-aminoadipate 6-kinase (BRENDA)
MetaCyc pathways: L-lysine biosynthesis V
BRENDA pathways: lysine metabolism

Protein in Thermus thermophilus: studied in [Horie 2009, Nishida 1999]
Natural substrates and products in Thermus thermophilus: ATP + an [amino group carrier protein]-C-terminal-N-(1,4-dicarboxybutyl)-L-glutamine -> ADP + phosphate + an [amino group carrier protein]-C-terminal-N-(1-carboxy-5-phosphooxy-5-oxopentyl)-L-glutamine (the enzyme participates in an L-lysine biosynthetric pathway) [Horie 2009]; ATP + an [amino group carrier protein]-C-terminal-N-(1,4-dicarboxybutan-1-yl)-L-glutamine -> ADP + phosphate + an [amino group carrier protein]-C-terminal-N-(1-carboxy-5-phosphooxy-5-oxopentan-1-yl)-L-glutamine (the enzyme participates in an L-lysine biosynthetric pathway) [Nishida 1999]
Substrates and products in Thermus thermophilus: ATP + an [amino group carrier protein]-C-terminal-N-(1,4-dicarboxybutyl)-L-glutamine -> ADP + phosphate + an [amino group carrier protein]-C-terminal-N-(1-carboxy-5-phosphooxy-5-oxopentyl)-L-glutamine [Horie 2009]; ATP + an [amino group carrier protein]-C-terminal-N-(1,4-dicarboxybutan-1-yl)-L-glutamine -> ADP + phosphate + an [amino group carrier protein]-C-terminal-N-(1-carboxy-5-phosphooxy-5-oxopentan-1-yl)-L-glutamine [Nishida 1999]
Function in Thermus thermophilus: physiological function (the enzyme participates in an L-lysine biosynthetic pathway) [Horie 2009]; physiological function (the enzyme participates in an L-lysine biosynthetric pathway) [Nishida 1999]
Names used in Thermus thermophilus: argB [Nishida 1999]; lysZ [Nishida 1999]

Protein in Sulfolobus acidocaldarius: lysZ (Q4JAQ2) [Ouchi 2013a, Ouchi 2013b]
Natural substrates and products in Sulfolobus acidocaldarius: ATP + an [amino group carrier protein]-C-terminal-N-(1,4-dicarboxybutyl)-L-glutamine -> ADP + phosphate + an [amino group carrier protein]-C-terminal-N-(1-carboxy-5-phosphooxy-5-oxopentyl)-L-glutamine (the enzyme participates in an L-lysine biosynthetric pathway) [Ouchi 2013a]; ATP + an [amino group carrier protein]-C-terminal-N-(1,4-dicarboxybutan-1-yl)-L-glutamine -> ADP + phosphate + an [amino group carrier protein]-C-terminal-N-(1-carboxy-5-phosphooxy-5-oxopentan-1-yl)-L-glutamine (the enzyme participates in an L-lysine biosynthetric pathway) [Ouchi 2013b]
Substrates and products in Sulfolobus acidocaldarius: ATP + an [amino group carrier protein]-C-terminal-N-(1,4-dicarboxybutyl)-L-glutamine -> ADP + phosphate + an [amino group carrier protein]-C-terminal-N-(1-carboxy-5-phosphooxy-5-oxopentyl)-L-glutamine [Ouchi 2013a]; ATP + an [amino group carrier protein]-C-terminal-N-(1,4-dicarboxybutan-1-yl)-L-glutamine -> ADP + phosphate + an [amino group carrier protein]-C-terminal-N-(1-carboxy-5-phosphooxy-5-oxopentan-1-yl)-L-glutamine [Ouchi 2013b]
Function in Sulfolobus acidocaldarius: physiological function (the enzyme participates in an L-lysine biosynthetic pathway) [Ouchi 2013a, Ouchi 2013b]

Protein in Sulfolobus acidocaldarius ATCC 33909: lysZ (Q4JAQ2) [Ouchi 2013a, Ouchi 2013b]
Natural substrates and products in Sulfolobus acidocaldarius ATCC 33909: ATP + an [amino group carrier protein]-C-terminal-N-(1,4-dicarboxybutyl)-L-glutamine -> ADP + phosphate + an [amino group carrier protein]-C-terminal-N-(1-carboxy-5-phosphooxy-5-oxopentyl)-L-glutamine (the enzyme participates in an L-lysine biosynthetric pathway) [Ouchi 2013a]; ATP + an [amino group carrier protein]-C-terminal-N-(1,4-dicarboxybutan-1-yl)-L-glutamine -> ADP + phosphate + an [amino group carrier protein]-C-terminal-N-(1-carboxy-5-phosphooxy-5-oxopentan-1-yl)-L-glutamine (the enzyme participates in an L-lysine biosynthetric pathway) [Ouchi 2013b]
Substrates and products in Sulfolobus acidocaldarius ATCC 33909: ATP + an [amino group carrier protein]-C-terminal-N-(1,4-dicarboxybutyl)-L-glutamine -> ADP + phosphate + an [amino group carrier protein]-C-terminal-N-(1-carboxy-5-phosphooxy-5-oxopentyl)-L-glutamine [Ouchi 2013a]; ATP + an [amino group carrier protein]-C-terminal-N-(1,4-dicarboxybutan-1-yl)-L-glutamine -> ADP + phosphate + an [amino group carrier protein]-C-terminal-N-(1-carboxy-5-phosphooxy-5-oxopentan-1-yl)-L-glutamine [Ouchi 2013b]

References:
[Horie 2009] Horie, A.; Tomita, T.; Saiki, A.; Kono, H.; Taka, H.; Mineki, R.; Fujimura, T.; Nishiyama, C.; Kuzuyama, T.; Nishiyama, M. Discovery of proteinaceous N-modification in lysine biosynthesis of Thermus thermophilus (2009), Nat. Chem. Biol., 5, 673-679.
[Ouchi 2013a] Ouchi, T.; Tomita, T.; Horie, A.; Yoshida, A.; Takahashi, K.; Nishida, H.; Lassak, K.; Taka, H.; Mineki, R.; Fujimura, T.; Kosono, S.; Nishiyama, C.; Masui, R.; Kuramitsu, S.; Albers, S.V.; Kuzuyama, T.; Nishiyama, M. Lysine and arginine biosyntheses mediated by a common carrier protein in Sulfolobus (2013), Nat. Chem. Biol., 9, 277-283.
[Nishida 1999] Nishida, H.; Nishiyama, M.; Kobashi, N.; Kosuge, T.; Hoshino, T.; Yamane, H. A prokaryotic gene cluster involved in synthesis of lysine through the amino adipate pathway a key to the evolution of amino acid biosynthesis (1999), Genome Res., 9, 1175-1183 .
[Ouchi 2013b] Ouchi, T.; Tomita, T.; Horie, A.; Yoshida, A.; Takahashi, K.; Nishida, H.; Lassak, K.; Taka, H.; Mineki, R.; Fujimura, T.; Kosono, S.; Nishiyama, C.; Masui, R.; Kuramitsu, S.; Albers, S.V.; Kuzuyama, T.; Nishiyama, M. Lysine and arginine biosyntheses mediated by a common carrier protein in Sulfolobus (2013), Nat. Chem. Biol., 9, 277-283 .